Regulon: RafR regulon
Organism: Bifidobacterium adolescentis ATCC 15703
Source: RegPrecise 3
Regulator type: Transcription factor
Regulation mode: activator
Size: 5 genes in 3 operons
Method: comparative genomics reconstruction; positions are relative to the first gene's start codon
Biological process: Raffinose utilization
Regulator family: ROK
Regulator locus tag: BAD_1575
Regulog: RafR - Bifidobacteriaceae

Regulated operons:
Operon rafB-rafC-rafD
  Site: TACTTTCCAAGAATAACAAAATA at -161 (score 5.5)
  rafB (BAD_1574): Raffinose ABC transporter, substrate-binding protein
  rafC (BAD_1573): Raffinose ABC transporter, permease protein 1
  rafD (BAD_1572): Raffinose ABC transporter, permease protein 2
Operon rafR
  Site: TATTTTGTTATTCTTGGAAAGTA at -47 (score 5.5)
  rafR (BAD_1575): Raffinose utilization transcriptional regulator, ROK family
Operon agaL
  Site: TACTTTCCGAAAGAAACAAACAC at -104 (score 5)
  agaL (BAD_1576): Alpha-galactosidase (EC 3.2.1.22)
